SEN34 (SGD:S000000066)
Organism: Saccharomyces cerevisiae S288C
Type: Gene Ontology causal activity model

Annotated activities:
- SEN34 acts in tRNA-type intron splice site recognition and cleavage [PMID 9200603]
- SEN34 has tRNA-intron lyase activity [PMID 9200603]
Other statements:
- SEN34 (located in mitochondrial outer membrane) [PMID 16407407]
- SEN34 (located in mitochondrion) [PMID 16823961]
- SEN34 (part of tRNA-intron endonuclease complex) [PMID 9200603]